# Vasn
Organism: Mus musculus
Protein name: Vasorin

Ligands in cell-cell communication lists:
- Tgfb1 (Transforming growth factor beta-1 proprotein): listed by ConnectomeDB2025, LIANA mouse consensus; inferred from the human pair; PMID 15247411